MC1R-MRAP2 complex
Homo sapiens, CORUM

MRAP and MRAP2 can interact with all 5 melanocortin receptors (MCRs). This interaction results in MC2R surface expression and signaling. In contrast, MRAP and MRAP2 can reduce MC1R, MC3R, MC4R, and MC5R responsiveness to [Nle4,D-Phe7]alpha-melanocyte-stimulating hormone (NDP-MSH) (PMID: 19329486).

Functions: G protein-coupled receptor signaling pathway
Cell line: CHO cells
Purification: coimmunoprecipitation
Reference: PMID 19329486

Subunits (2):
- MC1R (melanocortin 1 receptor): Melanocyte-stimulating hormone receptor
- MRAP2 (melanocortin 2 receptor accessory protein 2): Melanocortin-2 receptor accessory protein 2
